Prss12 (MGI:MGI:1100881)
GO-CAM causal activity model. Organism: Mus musculus.

Annotated activities:
- Prss12 acts causally upstream of or within zymogen activation [direct assay: PMID 17223089]
- Prss12 acts causally upstream of or within proteolysis [mutant phenotype: PMID 18230682]
- Prss12 has peptidase activity [mutant phenotype: PMID 17586728]
- Prss12 has serine-type endopeptidase activity [direct assay: PMID 17223089]
Other statements:
- Prss12 (located in cytoplasmic vesicle) [direct assay: PMID 17223089]
- Prss12 (located in dendrite) [direct assay: PMID 17223089]
- Prss12 (located in synapse) [direct assay: PMID 18230682]
- Prss12 (located in synaptic cleft) [direct assay: PMID 18272678]
- Prss12 (located in terminal bouton) [direct assay: PMID 18272678]